Renin (gene REN, UniProt Q9TSZ1, HMDBP12595); also called Angiotensinogenase

Organism: Callithrix jacchus
EC: 3.4.23.15
Specific function: Renin is a highly specific endopeptidase, whose only known function is to generate angiotensin I from angiotensinogen in the plasma, initiating a cascade of reactions that produce an elevation of blood pressure and increased sodium retention by the kidney.
Domains: A1_Propeptide; (PF07966), Asp (PF00026)

Pathways
Diabetic cardiomyopathy (map05415); Renin secretion (map04924); Renin-angiotensin system (map04614)

Associated metabolites
Angiotensinogen

Gene Ontology
Cellular component: membrane; extracellular region
Molecular function: aspartic-type endopeptidase activity

References
PMID 10598135